Glycine and Serine Metabolism in Escherichia coli S88
Subsystem of iECS88_1305, a genome-scale metabolic model of Escherichia coli S88. It holds 14 reactions and 14 genes.

1. D-serine dehydrogenase
   NADP+ + D-Serine <-> 2-Aminomalonate semialdehyde + H+ + NADPH  (cytosol)
   Genes: ydfG [ECS88_1619]

2. L-serine dehydrogenase, EC 1.1.1.276
   NADP+ + L-Serine <-> 2-Aminomalonate semialdehyde + H+ + NADPH  (cytosol)
   Genes: ydfG [ECS88_1619]

3. Glycerate kinase, EC 2.7.1.31, 2.7.1.165
   ATP + (R)-Glycerate -> D-Glycerate 2-phosphate + ADP + H+  (cytosol)
   Genes: garK [ECS88_3512]

4. N-methyltryptophan oxidase, EC 1.5.3.2
   N-Methyltryptophan + H2O + O2 -> Formaldehyde + Hydrogen peroxide + L-Tryptophan  (cytosol)
   Genes: solA [ECS88_1073]

5. Phosphoglycerate dehydrogenase, EC 1.1.1.95
   3-Phospho-D-glycerate + NAD+ -> 3-Phosphohydroxypyruvate + H+ + NADH  (cytosol)
   Genes: serA [ECS88_3192]

6. Phosphoserine transaminase, EC 2.6.1.52
   3-Phosphohydroxypyruvate + L-Glutamate -> 2-Oxoglutarate + O-Phospho-L-serine  (cytosol)
   Genes: serC [ECS88_0935]

7. Phosphoserine phosphatase (L-serine), EC 3.1.3.3
   H2O + O-Phospho-L-serine -> Phosphate + L-Serine  (cytosol)
   Genes: serB [ECS88_5069]

8. Glycine hydroxymethyltransferase, reversible, EC 2.1.2.1
   L-Serine + 5,6,7,8-Tetrahydrofolate <-> Glycine + H2O + 5,10-Methylenetetrahydrofolate  (cytosol)
   Genes: glyA [ECS88_2721]

9. Glycine C-acetyltransferase, EC 2.3.1.29, 2.3.1.37
   Acetyl-CoA + Glycine <-> L-2-Amino-3-oxobutanoate + CoA  (cytosol)
   Genes: kbl [ECS88_4034]

10. L-serine deaminase, EC 4.3.1.15, 4.3.1.19, 4.3.1.17
   L-Serine -> Ammonium + Pyruvate  (cytosol)
   Genes: tdcG [ECS88_3505] or sdaA [ECS88_1866] or sdaA [ECS88_1866] or tnaA [ECS88_4131]

11. Phospho-L-serine phosphatase (periplasmic), EC 3.1.3.3
   H2O + O-Phospho-L-serine -> Phosphate + L-Serine  (periplasm)
   Genes: aphA [ECS88_4544]

12. Sarcosine oxidase, EC 1.5.3.1
   H2O + O2 + Sarcosine -> Formaldehyde + Glycine + Hydrogen peroxide  (cytosol)
   Genes: solA [ECS88_1073]

13. D-serine deaminase, EC 4.3.1.18
   D-Serine -> Ammonium + Pyruvate  (cytosol)
   Genes: dsdA [ECS88_2560]

14. L-threonine dehydrogenase, EC 1.1.1.103
   NAD+ + L-Threonine -> L-2-Amino-3-oxobutanoate + H+ + NADH  (cytosol)
   Genes: tdh [ECS88_4033]